Text mining of the figure suggests these Homo sapiens genes: TRPC4, TRPC3, TRPC6, TRPM6, TRPM2, TRPM7, TRPV2, TRPV4

Caption: Ca2+ transport remodelling in tumour vascularization. Black arrows show the sequence of events; step-by-step following of black arrows enables a specific pathway to be traced; green upward arrows in the boxes indicate increased expression and/or function of certain protein(s) or stimulation of a specified process. The boxes related to Ca2+ entry and Ca2+ release mechanisms are coloured in blue and green, respectively. See text for details. Abbreviations in addition to those specified for figures –: ECs, vascular endothelial cells; VEGF, vascular endothelial growth factor. (Online version in colour.)
Paper: Remodelling of Ca2+ transport in cancer: how it contributes to cancer hallmarks?. Natalia Prevarskaya, et al. Philos Trans R Soc Lond B Biol Sci. 2014 Mar 19;369(1638):20130097. PMC3917351, Figure 4
Pathway figure: Ca2+ transport remodelling in tumour vascularization
